Organism: Mycobacterium sp. (strain MCS)

Sub-pathway: AMP from IMP
Step 1 of 2: Adenylosuccinate synthetase, gene purA (Mmcs_0515), UniProt Q1BEP8, EC 6.3.4.4
  IMP + L-aspartate + GTP = N(6)-(1,2-dicarboxyethyl)-AMP + GDP + phosphate + 2 H(+) [RHEA:15753]
  Cofactors: Mg(2+)
  Location: Cytoplasm
  Function: Plays an important role in the de novo pathway of purine nucleotide biosynthesis. Catalyzes the first committed step in the biosynthesis of AMP from IMP.
  Evidence for the pathway: by sequence model

Pathway: AMP biosynthesis via de novo pathway (purine metabolism) in Mycobacterium sp. (strain MCS).
